Organism: Colletotrichum orchidophilum IMI 309357
Core enzymes: NR-PKS, TC (Pyr4), PT (DMATS)

Genes, in cluster order
- CORC01_00023 (XP_022481686.1; 446 aa, -): transcription factor CORC01_00023
- CORC01_00024 (XP_022481687.1; 302 aa, +): methyltransferase CORC01_00024
- CORC01_00025 (XP_022481688.1; 364 aa, -): metallo-beta-lactamase-like hydrolase CORC01_00025
- CORC01_00026 (XP_022481689.1; 606 aa, +): glucose-methanol-choline family oxidoreductase CORC01_00026
- CORC01_00027 (XP_022481690.1; 522 aa, -): cytochrome P450 monooxygenase CORC01_00027
- CORC01_00028 (XP_022481691.1; 2448 aa, +): polyketide synthase CORC01_00028
- CORC01_00029 (XP_022481692.1; 318 aa, -): DUF3328 protein CORC01_00029
- CORC01_00030 (XP_022481693.1; 569 aa, +): major facilitator superfamily transporter CORC01_00030
- ocdTC (CORC01_00031; XP_022481694.1; 243 aa, -): terpene cyclase OcdTC
- CORC01_00032 (XP_022481695.1; 510 aa, +): cytochrome P450 monooxygenase CORC01_00032
- CORC01_00033-1 (CORC01_00033; XP_022481696.1; 264 aa, -): short-chain dehydrogenase/reductase CORC01_00033-1
- CORC01_00033-2 (CORC01_00033; XP_022481696.1; 447 aa, -): DMATS-type prenyltransferase CORC01_00033-2
- CORC01_00034 (XP_022481697.1; 445 aa, +): 2OG-Fe(II)-dependent dioxygenase CORC01_00034
- CORC01_00035 (XP_022481698.1; 309 aa, +): short-chain dehydrogenase/reductase CORC01_00035
- CORC01_00036 (XP_022481699.1; 389 aa, -): methyltransferase CORC01_00036
- CORC01_00037 (XP_022481700.1; 492 aa, +): cytochrome P450 monooxygenase CORC01_00037
- CORC01_00038 (XP_022481701.1; 526 aa, -): cytochrome P450 monooxygenase CORC01_00038

References: PMID 38404388, doi:10.1039/D3SC06001B

The cluster makes sesquiterpenoid-phthalide derivative (FunBGCs FBGC00688).